6-deoxoteasterone:brassinosteroid C3-oxidoreductase
KEGG reaction R07449

Equation:
6-Deoxoteasterone <=> 3-Dehydro-6-deoxoteasterone

Compounds:
  6-Deoxoteasterone (C15799, C28H50O3)
  3-Dehydro-6-deoxoteasterone (C15800, C28H48O3)

Substrate-product pairs:
  6-Deoxoteasterone / 3-Dehydro-6-deoxoteasterone (RC00144)

Pathways:
  Brassinosteroid biosynthesis (map00905)
  Metabolic pathways (map01100)
  Biosynthesis of secondary metabolites (map01110)

Enzymes:
  (EC 1.14.-.-)

Orthologs:
  steroid 3-oxidase (CYP90D2, D2, K09589)
